A drug

## Properties
* Formula: C20H17ClN3O3P
* Exact mass: 413.0696
* Mol weight: 413.79

## Efficacy
* Antiviral, Reverse transcriptase inhibitor

## Targets
* HIV-1 reverse transcriptase

## Pathways of the targets
* Viral genome structure (ko03230)
* Viral replication (ko03240)
* Viral life cycle - HIV-1 (ko03250)

## Class
* Antiviral
* DG01889  Non-nucleoside reverse transcriptase inhibitor (NNRTI)
* DG03107  Anti-HIV agent
* DG01656  HIV reverse transcriptase inhibitor

This drug is Fosdevirine (USAN/INN).
KEGG drug D09906

## Classification
* Drug groups > Antiviral > DG01889  Non-nucleoside reverse transcriptase inhibitor (NNRTI)
* Drug groups > Antiviral > DG03107  Anti-HIV agent > DG01656  HIV reverse transcriptase inhibitor
* Antimicrobials > Antivirals > Genome replication inhibitor > HIV reverse transcriptase inhibitor

## Cross-references
* CAS: 1018450-26-4
* PubChem: 135626649
* LigandBox: D09906
